Pathway figure: Exosome-transferred LINC01559 promotes the progression of gastric cancer via PI3K/AKT signaling pathway
Paper: Exosome-transferred LINC01559 promotes the progression of gastric cancer via PI3K/AKT signaling pathway. Liyan Wang, et al. Cell Death Dis. 2020 Sep;11(9):723. PMC7477231, F8
Automatic matches of the figure's words to Homo sapiens gene names (unchecked): GC, LINC01550, PGK1, LINC01559, PTEN, EZH2, MSC, ME3
Automatic matches of the figure's words to Mus musculus gene names (unchecked): Gc, Pgk1, Pten, Ezh2, Msc, Me3

Caption: Graphical diagram of LINC01559/miR-1343-3p/PGK1/PTEN axis in facilitating GC cell proliferation, migration and stemness.
